Organism: Staphylococcus aureus (strain NCTC 8325 / PS 47)

Member: N-acetylmuramic acid 6-phosphate etherase, gene murQ (SAOUHSC_00157), UniProt Q2G1G6, EC 4.2.1.126
  N-acetyl-D-muramate 6-phosphate + H2O = N-acetyl-D-glucosamine 6-phosphate + (R)-lactate [RHEA:26410]
  Evidence for the pathway: by sequence model

Pathway: N-acetylmuramate degradation (amino-sugar metabolism) in Staphylococcus aureus (strain NCTC 8325 / PS 47).
